KSHV vIAP to crosstalk between extrinsic and intrinsic apoptotic pathways
KEGG network element N00165, Homo sapiens
Type: Pathogen

[Definition]
vIAP -| CASP3

[Steps]
Step 1: vIAP inhibits CASP3.

[Perturbants]
- K21661 (vIAP)  vIAP; KSHV inhibitor of apoptosis protein

[Genes]
- CASP3; caspase 3 (GeneID 836)

[Network maps]
- Apoptosis (nt06524)
- Apoptosis (cancer) (nt06231)
- Kaposi sarcoma-associated herpesvirus (KSHV) (nt06164)

[Pathways]
- Kaposi sarcoma-associated herpesvirus infection (hsa05167)

[Diseases]
- Kaposi sarcoma (H00041)

[References]
- Liang C et al. Immune evasion in Kaposi's sarcoma-associated herpes virus associated oncogenesis. Semin Cancer Biol 18:423-36 (2008) doi:10.1016/j.semcancer.2008.09.003
- Wang HW et al. Characterization of an anti-apoptotic glycoprotein encoded by Kaposi's sarcoma-associated herpesvirus which resembles a spliced variant of human survivin. EMBO J 21:2602-15 (2002) doi:10.1093/emboj/21.11.2602
